reduced [2Fe-2S]-[ferredoxin] (cpd41770) in ModelSEED biochemistry

Formed in:
- CoA + 3-Methyl-2-oxobutanoate + 2 oxidized [2Fe-2S]-[ferredoxin] <=> CO2 + H+ + Isobutyryl-CoA + 2 reduced [2Fe-2S]-[ferredoxin] (rxn48704)
- 2 L-Glutamate + 2 oxidized [2Fe-2S]-[ferredoxin] <=> 2-Oxoglutarate + L-Glutamine + 2 H+ + 2 reduced [2Fe-2S]-[ferredoxin] (rxn48735)
- CoA + Indolepyruvate + 2 oxidized [2Fe-2S]-[ferredoxin] <=> CO2 + H+ + S-2-(Indol-3-yl)acetyl-CoA + 2 reduced [2Fe-2S]-[ferredoxin] (rxn48769)
- CoA + Pyruvate + 2 oxidized [2Fe-2S]-[ferredoxin] <=> CO2 + Acetyl-CoA + H+ + 2 reduced [2Fe-2S]-[ferredoxin] (rxn48781)
- 5-Methyltetrahydrofolate + 2 oxidized [2Fe-2S]-[ferredoxin] <=> 2 H+ + 5-10-Methylenetetrahydrofolate + 2 reduced [2Fe-2S]-[ferredoxin] (rxn48891)
- (2R,3Z)-phycocyanobilin + 4 oxidized [2Fe-2S]-[ferredoxin] <=> 4 H+ + Biliverdin + 4 reduced [2Fe-2S]-[ferredoxin] (rxn48976)
- (3Z)-Phytochromobilin + 2 oxidized [2Fe-2S]-[ferredoxin] <=> 2 H+ + Biliverdin + 2 reduced [2Fe-2S]-[ferredoxin] (rxn49059)
- H2O + an_aldehyde + 2 oxidized [2Fe-2S]-[ferredoxin] <=> 3 H+ + a carboxylate + 2 reduced [2Fe-2S]-[ferredoxin] (rxn49062)
- 2 S-Adenosyl-L-methionine + 4 H+ + 2 oxidized [2Fe-2S]-[ferredoxin] + [[Fe-S] cluster scaffold protein carrying a second [4Fe-4S](2+) cluster] + N(6)-octanoyl-L-lysyl-[protein] <=> 2 L-Methionine + 2 H2S + 2 5'-Deoxyadenosine + 4 Fe+3 + 2 reduced [2Fe-2S]-[ferredoxin] + (R)-N(6)-dihydrolipoyl-L-lysyl-[protein] + [[Fe-S] cluster scaffold protein] (rxn49078)
- CoA + 2-Oxoglutarate + 2 oxidized [2Fe-2S]-[ferredoxin] <=> CO2 + H+ + Succinyl-CoA + 2 reduced [2Fe-2S]-[ferredoxin] (rxn49129)
- H2 + 2 oxidized [2Fe-2S]-[ferredoxin] <=> 2 H+ + 2 reduced [2Fe-2S]-[ferredoxin] (rxn49139)
- 2 H2O + NH3 + 6 oxidized [2Fe-2S]-[ferredoxin] <=> 8 H+ + Nitrite + 6 reduced [2Fe-2S]-[ferredoxin] (rxn49182)
- H2O + N-formylmethanofuran + 2 oxidized [2Fe-2S]-[ferredoxin] <=> CO2 + H+ + MFR + 2 reduced [2Fe-2S]-[ferredoxin] (rxn49309)
- H2O + CO + 2 oxidized [2Fe-2S]-[ferredoxin] <=> CO2 + 2 H+ + 2 reduced [2Fe-2S]-[ferredoxin] (rxn49385)
- H2O + Nitrite + 2 oxidized [2Fe-2S]-[ferredoxin] <=> 2 H+ + Nitrate + 2 reduced [2Fe-2S]-[ferredoxin] (rxn49436)
- 3 H2O + H2S + 6 oxidized [2Fe-2S]-[ferredoxin] <=> 7 H+ + Sulfite + 6 reduced [2Fe-2S]-[ferredoxin] (rxn49526)
- H2O + Glyceraldehyde3-phosphate + 2 oxidized [2Fe-2S]-[ferredoxin] <=> 3 H+ + 3-Phosphoglycerate + 2 reduced [2Fe-2S]-[ferredoxin] (rxn49599)
- H2O + Isopentenyldiphosphate + 2 oxidized [2Fe-2S]-[ferredoxin] <=> 2 H+ + 1-Hydroxy-2-methyl-2-butenyl 4-diphosphate + 2 reduced [2Fe-2S]-[ferredoxin] (rxn49628)
- Primary fluorescent chlorophyll catabolite + 2 oxidized [2Fe-2S]-[ferredoxin] <=> 3 H+ + red chlorophyll catabolite + 2 reduced [2Fe-2S]-[ferredoxin] (rxn49641)
- H2O + DMAPP + 2 oxidized [2Fe-2S]-[ferredoxin] <=> 2 H+ + 1-Hydroxy-2-methyl-2-butenyl 4-diphosphate + 2 reduced [2Fe-2S]-[ferredoxin] (rxn49645)
- H2O + 1-Hydroxy-2-methyl-2-butenyl 4-diphosphate + 2 oxidized [2Fe-2S]-[ferredoxin] <=> H+ + 2-C-methyl-D-erythritol2-4-cyclodiphosphate + 2 reduced [2Fe-2S]-[ferredoxin] (rxn49746)
- NAD + 2 H2 + 2 oxidized [2Fe-2S]-[ferredoxin] <=> NADH + 3 H+ + 2 reduced [2Fe-2S]-[ferredoxin] (rxn49944)
- Reduced plastocyanin + Sulfur-Acceptors + oxidized [2Fe-2S]-[ferredoxin] <=> Oxidized plastocyanin + reduced [2Fe-2S]-[ferredoxin] (rxn49956)
- H2O + chlorophyllide a + 2 oxidized [2Fe-2S]-[ferredoxin] <=> 2 H+ + 7(1)-hydroxychlorophyllide a + 2 reduced [2Fe-2S]-[ferredoxin] (rxn50030)
- CoA + 2-Oxobutyrate + 2 oxidized [2Fe-2S]-[ferredoxin] <=> CO2 + H+ + Propionyl-CoA + 2 reduced [2Fe-2S]-[ferredoxin] (rxn50053)
- H2O + L-Glutamate + 2 oxidized [2Fe-2S]-[ferredoxin] <=> NH3 + 2-Oxoglutarate + 2 H+ + 2 reduced [2Fe-2S]-[ferredoxin] (rxn50058)
- ADP + Phosphate + 3-deacetyl-3-vinylbacteriochlorophyllide a + 2 oxidized [2Fe-2S]-[ferredoxin] <=> H2O + ATP + H+ + chlorophyllide a + 2 reduced [2Fe-2S]-[ferredoxin] (rxn50597)
- CoA + a 2-oxocarboxylate + 2 oxidized [2Fe-2S]-[ferredoxin] <=> CO2 + H+ + an acyl-CoA + 2 reduced [2Fe-2S]-[ferredoxin] (rxn51528)
- 2 oxidized [2Fe-2S]-[ferredoxin] + reduced coenzyme F420-(gamma-L-Glu)(n) <=> 3 H+ + 2 reduced [2Fe-2S]-[ferredoxin] + oxidized coenzyme F420-(gamma-L-Glu)(n) (rxn51530)
- NAD + 2 Formate + 2 oxidized [2Fe-2S]-[ferredoxin] <=> NADH + 2 CO2 + H+ + 2 reduced [2Fe-2S]-[ferredoxin] (rxn52375)
- protochlorophyllide a + 2 oxidized [2Fe-2S]-[ferredoxin] <=> 2 H+ + 3,8-divinyl protochlorophyllide a + 2 reduced [2Fe-2S]-[ferredoxin] (rxn52711)
- chlorophyllide a + 2 oxidized [2Fe-2S]-[ferredoxin] <=> 2 H+ + 3,8-divinyl chlorophyllide a + 2 reduced [2Fe-2S]-[ferredoxin] (rxn52712)
- ADP + Phosphate + bacteriochlorophyllide g + 2 oxidized [2Fe-2S]-[ferredoxin] <=> H2O + ATP + H+ + 3,8-divinyl chlorophyllide a + 2 reduced [2Fe-2S]-[ferredoxin] (rxn52717)
- ADP + Phosphate + bacteriochlorophyllide a + 2 oxidized [2Fe-2S]-[ferredoxin] <=> H2O + ATP + H+ + 3-acetyl-3-devinylchlorophyllide a + 2 reduced [2Fe-2S]-[ferredoxin] (rxn52723)
- ADP + Phosphate + 3-deacetyl-3-(1-hydroxyethyl)bacteriochlorophyllide a + 2 oxidized [2Fe-2S]-[ferredoxin] <=> H2O + ATP + H+ + 3-devinyl-3-(1-hydroxyethyl)chlorophyllide a + 2 reduced [2Fe-2S]-[ferredoxin] (rxn52724)
- H2O + Chlorophyll a + 2 oxidized [2Fe-2S]-[ferredoxin] <=> 2 H+ + 7(1)-hydroxychlorophyll a + 2 reduced [2Fe-2S]-[ferredoxin] (rxn53524)
- CoM + HTP + 2 oxidized [2Fe-2S]-[ferredoxin] <=> 2 H+ + CoM-S-S-CoB + 2 reduced [2Fe-2S]-[ferredoxin] (rxn53836)
Consumed in:
- O2 + 2 H+ + Stearoyl-[acyl-carrier protein] + 2 reduced [2Fe-2S]-[ferredoxin] <=> 2 H2O + 2 oxidized [2Fe-2S]-[ferredoxin] + (9Z)-octadecenoyl-[ACP] (rxn48710)
- 2 O2 + 4 H+ + Kaurenic acid + 4 reduced [2Fe-2S]-[ferredoxin] <=> 3 H2O + Gibberellin A12 aldehyde + 4 oxidized [2Fe-2S]-[ferredoxin] (rxn48868)
- 3 O2 + 5 H+ + Gibberellin A12 + 4 reduced [2Fe-2S]-[ferredoxin] <=> 4 H2O + CO2 + gibberellin A9 + 4 oxidized [2Fe-2S]-[ferredoxin] (rxn48917)
- O2 + 2 H+ + Antheraxanthin + 2 reduced [2Fe-2S]-[ferredoxin] <=> H2O + Violaxanthin + 2 oxidized [2Fe-2S]-[ferredoxin] (rxn48941)
- NAD + H+ + 2 reduced [2Fe-2S]-[ferredoxin] <=> NADH + 2 oxidized [2Fe-2S]-[ferredoxin] (rxn49072)
- O2 + 2 H+ + Choline + 2 reduced [2Fe-2S]-[ferredoxin] <=> H2O + Betaine aldehyde hydrate + 2 oxidized [2Fe-2S]-[ferredoxin] (rxn49163)
- NADP + H+ + 2 reduced [2Fe-2S]-[ferredoxin] <=> NADPH + 2 oxidized [2Fe-2S]-[ferredoxin] (rxn49329)
- O2 + 2 H+ + 3-Hexaprenyl-4-hydroxybenzoate + 2 reduced [2Fe-2S]-[ferredoxin] <=> H2O + 3-Hexaprenyl-4,5-dihydroxybenzoate + 2 oxidized [2Fe-2S]-[ferredoxin] (rxn49343)
- 16 H2O + 16 ATP + N2 + 8 reduced [2Fe-2S]-[ferredoxin] <=> 16 ADP + 16 Phosphate + 2 NH3 + 6 H+ + H2 + 8 oxidized [2Fe-2S]-[ferredoxin] (rxn49411)
- 2 S-Adenosyl-L-methionine + Dethiobiotin + 2 reduced [2Fe-2S]-[ferredoxin] + [sulfur carrier]-SH <=> 2 L-Methionine + BIOT + 2 5'-Deoxyadenosine + 2 oxidized [2Fe-2S]-[ferredoxin] + [sulfur carrier]-H (rxn49451)
- O2 + 2 H+ + Zeaxanthin + 2 reduced [2Fe-2S]-[ferredoxin] <=> H2O + Antheraxanthin + 2 oxidized [2Fe-2S]-[ferredoxin] (rxn49595)
- ATP + H+ + 2 reduced [2Fe-2S]-[ferredoxin] + [ThiI sulfur-carrier protein]-S-sulfanyl-L-cysteine + a uridine in tRNA <=> PPi + AMP + 2 oxidized [2Fe-2S]-[ferredoxin] + [ThiI sulfur-carrier protein]-L-cysteine + a 4-thiouridine in tRNA (rxn49603)
- O2 + 2 H+ + 20-Oxo-5-O-beta-mycaminosyltylactone + 2 reduced [2Fe-2S]-[ferredoxin] <=> H2O + 5-O-beta-D-Mycaminosyltylonolide + 2 oxidized [2Fe-2S]-[ferredoxin] (rxn49629)
- O2 + 2 H+ + epi-Isozizaene + 2 reduced [2Fe-2S]-[ferredoxin] <=> H2O + (5S)-Albaflavenol + 2 oxidized [2Fe-2S]-[ferredoxin] (rxn49727)
- O2 + 2 H+ + (5S)-Albaflavenol + 2 reduced [2Fe-2S]-[ferredoxin] <=> 2 H2O + Albaflavenone + 2 oxidized [2Fe-2S]-[ferredoxin] (rxn49728)
- O2 + 2 H+ + epi-Isozizaene + 2 reduced [2Fe-2S]-[ferredoxin] <=> H2O + (5R)-Albaflavenol + 2 oxidized [2Fe-2S]-[ferredoxin] (rxn49729)
- O2 + 2 H+ + (5R)-Albaflavenol + 2 reduced [2Fe-2S]-[ferredoxin] <=> 2 H2O + Albaflavenone + 2 oxidized [2Fe-2S]-[ferredoxin] (rxn49730)
- O2 + H+ + 2 Flaviolin + 2 reduced [2Fe-2S]-[ferredoxin] <=> 2 H2O + 3,3'-Biflaviolin + 2 oxidized [2Fe-2S]-[ferredoxin] (rxn49734)
- O2 + H+ + 2 Flaviolin + 2 reduced [2Fe-2S]-[ferredoxin] <=> 2 H2O + 3,8'-biflaviolin + 2 oxidized [2Fe-2S]-[ferredoxin] (rxn49735)
- O2 + 2 H+ + beta-Carotene + 2 reduced [2Fe-2S]-[ferredoxin] <=> H2O + beta-Cryptoxanthin + 2 oxidized [2Fe-2S]-[ferredoxin] (rxn49948)
- O2 + 2 H+ + beta-Cryptoxanthin + 2 reduced [2Fe-2S]-[ferredoxin] <=> H2O + Zeaxanthin + 2 oxidized [2Fe-2S]-[ferredoxin] (rxn49949)
- 2 O2 + 4 H+ + beta-Carotene + 4 reduced [2Fe-2S]-[ferredoxin] <=> 2 H2O + Zeaxanthin + 4 oxidized [2Fe-2S]-[ferredoxin] (rxn49950)
- 2 O2 + 4 H+ + Pentalenene + 4 reduced [2Fe-2S]-[ferredoxin] <=> 3 H2O + Pentalen-13-al + 4 oxidized [2Fe-2S]-[ferredoxin] (rxn50018)
- O2 + 2 H+ + Pentalenene + 2 reduced [2Fe-2S]-[ferredoxin] <=> H2O + Pentalen-13-ol + 2 oxidized [2Fe-2S]-[ferredoxin] (rxn50019)
- O2 + 2 H+ + Pentalen-13-ol + 2 reduced [2Fe-2S]-[ferredoxin] <=> 2 H2O + Pentalen-13-al + 2 oxidized [2Fe-2S]-[ferredoxin] (rxn50020)
- O2 + 2 H+ + Cholestenone + 2 reduced [2Fe-2S]-[ferredoxin] <=> H2O + 3-oxocholest-4-en-26-ol + 2 oxidized [2Fe-2S]-[ferredoxin] (rxn50038)
- O2 + 2 H+ + Androsta-1,4-diene-3,17-dione + 2 reduced [2Fe-2S]-[ferredoxin] <=> H2O + 9alpha-Hydroxyandrosta-1,4-diene-3,17-dione + 2 oxidized [2Fe-2S]-[ferredoxin] (rxn50059)
- 2 O2 + 4 H+ + epi-Isozizaene + 4 reduced [2Fe-2S]-[ferredoxin] <=> 3 H2O + Albaflavenone + 4 oxidized [2Fe-2S]-[ferredoxin] (rxn50074)
- 2 O2 + 4 H+ + Zeaxanthin + 4 reduced [2Fe-2S]-[ferredoxin] <=> 2 H2O + Violaxanthin + 4 oxidized [2Fe-2S]-[ferredoxin] (rxn50075)
- 2 O2 + 4 H+ + Spheroidene + 4 reduced [2Fe-2S]-[ferredoxin] <=> 3 H2O + Spheroidenone + 4 oxidized [2Fe-2S]-[ferredoxin] (rxn50133)
- 2 O2 + 4 H+ + 2-Ketospirilloxanthin + 4 reduced [2Fe-2S]-[ferredoxin] <=> 3 H2O + 2,2'-Diketospirilloxanthin + 4 oxidized [2Fe-2S]-[ferredoxin] (rxn50134)
- 2 O2 + 4 H+ + Spirilloxanthin + 4 reduced [2Fe-2S]-[ferredoxin] <=> 3 H2O + 2-Ketospirilloxanthin + 4 oxidized [2Fe-2S]-[ferredoxin] (rxn50135)
- O2 + 2 H+ + pentalenolactone F + 2 reduced [2Fe-2S]-[ferredoxin] <=> 2 H2O + PA 132 + 2 oxidized [2Fe-2S]-[ferredoxin] (rxn50285)
- O2 + 2 H+ + Cyclo(L-tyrosyl-L-tyrosyl) + 2 reduced [2Fe-2S]-[ferredoxin] <=> 2 H2O + Mycocyclosin + 2 oxidized [2Fe-2S]-[ferredoxin] (rxn50404)
- 3 O2 + 4 H+ + Cyclo(L-leucyl-L-leucyl) + 6 reduced [2Fe-2S]-[ferredoxin] <=> 4 H2O + Pulcherriminic acid + 6 oxidized [2Fe-2S]-[ferredoxin] (rxn50405)
- O2 + 2 H+ + hexadecanoyl-acp + 2 reduced [2Fe-2S]-[ferredoxin] <=> 2 H2O + 2 oxidized [2Fe-2S]-[ferredoxin] + (4Z)-hexadecenoyl-[ACP] (rxn50747)
- O2 + 2 H+ + Narbomycin + 2 reduced [2Fe-2S]-[ferredoxin] <=> H2O + Pikromycin + 2 oxidized [2Fe-2S]-[ferredoxin] (rxn51084)
- O2 + 2 H+ + 6-Deoxyerythronolide B + 2 reduced [2Fe-2S]-[ferredoxin] <=> H2O + Erythronolide B + 2 oxidized [2Fe-2S]-[ferredoxin] (rxn51143)
- O2 + 2 H+ + Narbomycin + 2 reduced [2Fe-2S]-[ferredoxin] <=> H2O + Neopikromycin + 2 oxidized [2Fe-2S]-[ferredoxin] (rxn51196)
- 2 O2 + 4 H+ + Narbomycin + 4 reduced [2Fe-2S]-[ferredoxin] <=> 2 H2O + Novapikromyin + 4 oxidized [2Fe-2S]-[ferredoxin] (rxn51197)
- O2 + 2 H+ + YC-17 + 2 reduced [2Fe-2S]-[ferredoxin] <=> H2O + Methymycin + 2 oxidized [2Fe-2S]-[ferredoxin] (rxn51198)
- O2 + 2 H+ + YC-17 + 2 reduced [2Fe-2S]-[ferredoxin] <=> H2O + Neomethymycin + 2 oxidized [2Fe-2S]-[ferredoxin] (rxn51199)
- 2 O2 + 4 H+ + YC-17 + 4 reduced [2Fe-2S]-[ferredoxin] <=> 2 H2O + Novamethymycin + 4 oxidized [2Fe-2S]-[ferredoxin] (rxn51200)
- 2 H+ + trdox + 2 reduced [2Fe-2S]-[ferredoxin] <=> thioredoxin-dithiol + 2 oxidized [2Fe-2S]-[ferredoxin] (rxn51533)
- 2 S-Adenosyl-L-methionine + 2 reduced [2Fe-2S]-[ferredoxin] + adenosine(2503) in 23S rRNA <=> S-Adenosyl-homocysteine + L-Methionine + 5'-Deoxyadenosine + 2 oxidized [2Fe-2S]-[ferredoxin] + 8-methyladenosine(2503) in 23S rRNA (rxn51574)
- O2 + 2 H+ + 2-hydroxy-5-methyl-1-naphthoate + 2 reduced [2Fe-2S]-[ferredoxin] <=> H2O + 2,7-dihydroxy-5-methyl-1-naphthoate + 2 oxidized [2Fe-2S]-[ferredoxin] (rxn51612)
- 2 S-Adenosyl-L-methionine + 2 reduced [2Fe-2S]-[ferredoxin] + adenosine(2503) in 23S rRNA <=> S-Adenosyl-homocysteine + L-Methionine + 5'-Deoxyadenosine + 2 oxidized [2Fe-2S]-[ferredoxin] + 2-methyladenosine(2503) in 23S rRNA (rxn51623)
- 2 S-Adenosyl-L-methionine + 2 reduced [2Fe-2S]-[ferredoxin] + adenosine(37) in tRNA <=> S-Adenosyl-homocysteine + L-Methionine + 5'-Deoxyadenosine + 2 oxidized [2Fe-2S]-[ferredoxin] + 2-methyladenosine(37) in tRNA (rxn51708)
- O2 + 2 H+ + 26-Hydroxycholesterol + 2 reduced [2Fe-2S]-[ferredoxin] <=> 2 H2O + (3beta)-hydroxy-cholest-5-en-26-al + 2 oxidized [2Fe-2S]-[ferredoxin] (rxn51806)
- O2 + 2 H+ + Cholestenone + 2 reduced [2Fe-2S]-[ferredoxin] <=> H2O + (25R)-26-hydroxycholest-4-en-3-one + 2 oxidized [2Fe-2S]-[ferredoxin] (rxn51824)
- O2 + 2 H+ + (25R)-26-hydroxycholest-4-en-3-one + 2 reduced [2Fe-2S]-[ferredoxin] <=> 2 H2O + (25R)-26-oxocholest-4-en-3-one + 2 oxidized [2Fe-2S]-[ferredoxin] (rxn51825)
- O2 + H+ + (25R)-26-oxocholest-4-en-3-one + 2 reduced [2Fe-2S]-[ferredoxin] <=> H2O + (25R)-3-oxo-4-cholesten-26-oate + 2 oxidized [2Fe-2S]-[ferredoxin] (rxn51826)
- O2 + 2 H+ + Oleoyl-groups + 2 reduced [2Fe-2S]-[ferredoxin] <=> 2 H2O + Linoleoyl-groups + 2 oxidized [2Fe-2S]-[ferredoxin] (rxn52269)
- O2 + 2 H+ + Linoleoyl-groups + 2 reduced [2Fe-2S]-[ferredoxin] <=> 2 H2O + Alpha-linolenoyl-groups + 2 oxidized [2Fe-2S]-[ferredoxin] (rxn52277)
- O2 + 2 H+ + CPD-17293 + 2 reduced [2Fe-2S]-[ferredoxin] <=> 2 H2O + CPD-17292 + 2 oxidized [2Fe-2S]-[ferredoxin] (rxn52278)
- O2 + 2 H+ + hexadecanoyl-acp + 2 reduced [2Fe-2S]-[ferredoxin] <=> 2 H2O + 2 oxidized [2Fe-2S]-[ferredoxin] + (6Z)-hexadecenoyl-[ACP] (rxn52279)
- O2 + 2 H+ + 2 reduced [2Fe-2S]-[ferredoxin] + 5-hexenoyl-[ACP] <=> 2 H2O + 2 oxidized [2Fe-2S]-[ferredoxin] + 5-hexynoyl-[ACP] (rxn52311)
- O2 + 2 H+ + Hexanoyl-ACP + 2 reduced [2Fe-2S]-[ferredoxin] <=> 2 H2O + 2 oxidized [2Fe-2S]-[ferredoxin] + 5-hexenoyl-[ACP] (rxn52312)
- O2 + 2 H+ + 1-acyl-2-palmitoyl-glycerolipids + 2 reduced [2Fe-2S]-[ferredoxin] <=> 2 H2O + a 1-acyl-2-[(7Z)-hexadecenoyl]-glycerolipid + 2 oxidized [2Fe-2S]-[ferredoxin] (rxn52341)
- O2 + 2 H+ + 1-acyl-2-palmitoyl-glycerolipids + 2 reduced [2Fe-2S]-[ferredoxin] <=> 2 H2O + a 1-acyl-2-[(3E)-hexadec-3-enoyl]-glycerolipid + 2 oxidized [2Fe-2S]-[ferredoxin] (rxn52342)
- O2 + 2 H+ + 1-acyl-2-palmitoyl-glycerolipids + 2 reduced [2Fe-2S]-[ferredoxin] <=> 2 H2O + 1-acyl-2-palmitoleoyl-glycerolipids + 2 oxidized [2Fe-2S]-[ferredoxin] (rxn52343)
- O2 + 2 H+ + 1-stearoyl-2-acyl-glycerolipids + 2 reduced [2Fe-2S]-[ferredoxin] <=> 2 H2O + 1-oleoyl-2-acyl-glycerolipids + 2 oxidized [2Fe-2S]-[ferredoxin] (rxn52344)
- O2 + 2 H+ + 1-oleoyl-2-acyl-glycerolipids + 2 reduced [2Fe-2S]-[ferredoxin] <=> 2 H2O + 1-Linoleoyl-2-acyl-glycerolipids + 2 oxidized [2Fe-2S]-[ferredoxin] (rxn52345)
- O2 + 2 H+ + 1-Linoleoyl-2-acyl-glycerolipids + 2 reduced [2Fe-2S]-[ferredoxin] <=> 2 H2O + 1-gamma-linolenoyl-2-acyl-glycerolipids + 2 oxidized [2Fe-2S]-[ferredoxin] (rxn52346)
- O2 + 2 H+ + 1-Linoleoyl-2-acyl-glycerolipids + 2 reduced [2Fe-2S]-[ferredoxin] <=> 2 H2O + 1-alpha-Linolenoyl-2-acyl-glycerolipids + 2 oxidized [2Fe-2S]-[ferredoxin] (rxn52347)
- O2 + 2 H+ + 1-gamma-linolenoyl-2-acyl-glycerolipids + 2 reduced [2Fe-2S]-[ferredoxin] <=> 2 H2O + 1-stearidonoyl-2-acyl-glycerolipids + 2 oxidized [2Fe-2S]-[ferredoxin] (rxn52348)
- NAD [inside] + H+ [inside] + Na+ [inside] + 2 reduced [2Fe-2S]-[ferredoxin] [inside] <=> NADH [inside] + Na+ [outside] + 2 oxidized [2Fe-2S]-[ferredoxin] [inside] (rxn52351)
- 2 NAD + 3-(3,4-dihydroxyphenyl)propanoyl-CoA + 2 reduced [2Fe-2S]-[ferredoxin] <=> 2 NADH + Caffeoyl-CoA + 2 oxidized [2Fe-2S]-[ferredoxin] (rxn52376)
- 2 NAD + Butyryl-CoA + 2 reduced [2Fe-2S]-[ferredoxin] <=> 2 NADH + Crotonyl-CoA + 2 oxidized [2Fe-2S]-[ferredoxin] (rxn52377)
- 2 NAD + Lactate + 2 reduced [2Fe-2S]-[ferredoxin] <=> 2 NADH + Pyruvate + 2 oxidized [2Fe-2S]-[ferredoxin] (rxn52378)
- NADH + 2 NADP + H+ + 2 reduced [2Fe-2S]-[ferredoxin] <=> NAD + 2 NADPH + 2 oxidized [2Fe-2S]-[ferredoxin] (rxn52381)
- O2 + 2 H+ + Epothilone C + 2 reduced [2Fe-2S]-[ferredoxin] <=> H2O + Epothilone A + 2 oxidized [2Fe-2S]-[ferredoxin] (rxn52512)
- O2 + 2 H+ + Epothilone D + 2 reduced [2Fe-2S]-[ferredoxin] <=> H2O + Epothilone B + 2 oxidized [2Fe-2S]-[ferredoxin] (rxn52513)
- O2 + 2 H+ + Pheophorbide a + 2 reduced [2Fe-2S]-[ferredoxin] <=> red chlorophyll catabolite + 2 oxidized [2Fe-2S]-[ferredoxin] (rxn52559)
- O2 + 3 H+ + Pheophorbide a + 2 reduced [2Fe-2S]-[ferredoxin] <=> H2O + epoxypheophorbide a + 2 oxidized [2Fe-2S]-[ferredoxin] (rxn52563)
- 2 H+ + dTDP-4-oxo-2,6-dideoxy-alpha-D-glucose + 2 reduced [2Fe-2S]-[ferredoxin] <=> H2O + dTDP-4-oxo-2,3,6-trideoxy-D-glucose + 2 oxidized [2Fe-2S]-[ferredoxin] (rxn52753)
- O2 + 2 H+ + beta-Cryptoxanthin + 2 reduced [2Fe-2S]-[ferredoxin] <=> H2O + (5R,6S)-5,6-epoxi-beta-cryptoxanthin + 2 oxidized [2Fe-2S]-[ferredoxin] (rxn52789)
- O2 + 2 H+ + Spheroidene + 2 reduced [2Fe-2S]-[ferredoxin] <=> H2O + 2-hydroxyspheroidene + 2 oxidized [2Fe-2S]-[ferredoxin] (rxn52792)
- O2 + 2 H+ + 2-hydroxyspheroidene + 2 reduced [2Fe-2S]-[ferredoxin] <=> H2O + 2,2-dihydroxyspheroidene + 2 oxidized [2Fe-2S]-[ferredoxin] (rxn52793)
- O2 + 2 H+ + Spirilloxanthin + 2 reduced [2Fe-2S]-[ferredoxin] <=> H2O + 2-hydroxyspirilloxanthin + 2 oxidized [2Fe-2S]-[ferredoxin] (rxn52794)
- O2 + 2 H+ + 2-hydroxyspirilloxanthin + 2 reduced [2Fe-2S]-[ferredoxin] <=> H2O + 2,2-dihydroxyspirilloxanthin + 2 oxidized [2Fe-2S]-[ferredoxin] (rxn52795)
- O2 + 2 H+ + 2-Ketospirilloxanthin + 2 reduced [2Fe-2S]-[ferredoxin] <=> H2O + 2'-hydroxy-2-ketospirilloxanthin + 2 oxidized [2Fe-2S]-[ferredoxin] (rxn52796)
- O2 + 2 H+ + 2'-hydroxy-2-ketospirilloxanthin + 2 reduced [2Fe-2S]-[ferredoxin] <=> H2O + 2',2'-dihydroxy-2-ketospirilloxanthin + 2 oxidized [2Fe-2S]-[ferredoxin] (rxn52797)
- 3 O2 + 5 H+ + Cholestenone + 6 reduced [2Fe-2S]-[ferredoxin] <=> 4 H2O + (25R)-3-oxo-4-cholesten-26-oate + 6 oxidized [2Fe-2S]-[ferredoxin] (rxn52866)
- 3 O2 + Heme + 8 H+ + 6 reduced [2Fe-2S]-[ferredoxin] <=> 3 H2O + CO + Biliverdin + Fe+2 + 6 oxidized [2Fe-2S]-[ferredoxin] (rxn52916)
- O2 + 2 H+ + Testosterone + 2 reduced [2Fe-2S]-[ferredoxin] <=> H2O + 1alpha-hydroxytestosterone + 2 oxidized [2Fe-2S]-[ferredoxin] (rxn52941)
- O2 + 2 H+ + Vitamin D3 + 2 reduced [2Fe-2S]-[ferredoxin] <=> H2O + Calcidiol + 2 oxidized [2Fe-2S]-[ferredoxin] (rxn53004)
- O2 + 2 H+ + Calcidiol + 2 reduced [2Fe-2S]-[ferredoxin] <=> H2O + Calcitriol + 2 oxidized [2Fe-2S]-[ferredoxin] (rxn53005)
- O2 + 2 H+ + Androstenedione + 2 reduced [2Fe-2S]-[ferredoxin] <=> H2O + 1alpha-hydroxyandrost-4-ene-3,17-dione + 2 oxidized [2Fe-2S]-[ferredoxin] (rxn53020)
- 3 O2 + 5 H+ + Cholestenone + 6 reduced [2Fe-2S]-[ferredoxin] <=> 4 H2O + 3-oxocholest-4-en-26-oate + 6 oxidized [2Fe-2S]-[ferredoxin] (rxn53173)
- O2 + 2 H+ + 3-oxocholest-4-en-26-ol + 2 reduced [2Fe-2S]-[ferredoxin] <=> 2 H2O + 3-oxocholest-4-en-26-al + 2 oxidized [2Fe-2S]-[ferredoxin] (rxn53174)
- O2 + H+ + 3-oxocholest-4-en-26-al + 2 reduced [2Fe-2S]-[ferredoxin] <=> H2O + 3-oxocholest-4-en-26-oate + 2 oxidized [2Fe-2S]-[ferredoxin] (rxn53175)
- O2 + 2 H+ + Toluol + 2 reduced [2Fe-2S]-[ferredoxin] <=> H2O + Phenylcarbinol + 2 oxidized [2Fe-2S]-[ferredoxin] (rxn53178)
- O2 + 2 H+ + p-Xylene + 2 reduced [2Fe-2S]-[ferredoxin] <=> H2O + 4-Tolylcarbinol + 2 oxidized [2Fe-2S]-[ferredoxin] (rxn53179)
- O2 + 2 H+ + m-Xylene + 2 reduced [2Fe-2S]-[ferredoxin] <=> H2O + 3-methylbenzylalcohol + 2 oxidized [2Fe-2S]-[ferredoxin] (rxn53180)
- O2 + 2 H+ + p-Cymene + 2 reduced [2Fe-2S]-[ferredoxin] <=> H2O + p-Cumic alcohol + 2 oxidized [2Fe-2S]-[ferredoxin] (rxn53181)
- O2 + 2 H+ + ML-236B + 2 reduced [2Fe-2S]-[ferredoxin] <=> H2O + pravastatin lactone + 2 oxidized [2Fe-2S]-[ferredoxin] (rxn53193)
- O2 + 2 H+ + Butachlor + 2 reduced [2Fe-2S]-[ferredoxin] <=> H2O + butyl formate + 2-chloro-N-(2,6-diethylphenyl)acetamide + 2 oxidized [2Fe-2S]-[ferredoxin] (rxn53280)
- O2 + 2 H+ + Alachlor + 2 reduced [2Fe-2S]-[ferredoxin] <=> H2O + methyl formate + 2-chloro-N-(2,6-diethylphenyl)acetamide + 2 oxidized [2Fe-2S]-[ferredoxin] (rxn53281)
- O2 + 2 H+ + Acetochlor + 2 reduced [2Fe-2S]-[ferredoxin] <=> H2O + 2-chloro-N-(2-ethyl,6-methylphenyl)acetamide + ethyl formate + 2 oxidized [2Fe-2S]-[ferredoxin] (rxn53282)
- 40 H2O + 40 ATP + N2 + 12 reduced [2Fe-2S]-[ferredoxin] <=> 40 ADP + 40 Phosphate + 2 NH3 + 26 H+ + 3 H2 + 12 oxidized [2Fe-2S]-[ferredoxin] (rxn53916)
- 4 H+ + CoM + HTP + 2 reduced [2Fe-2S]-[ferredoxin] + 2 oxidized coenzyme F420-(gamma-L-Glu)(n) <=> CoM-S-S-CoB + 2 oxidized [2Fe-2S]-[ferredoxin] + 2 reduced coenzyme F420-(gamma-L-Glu)(n) (rxn53959)
- 2 H+ + CoM + HTP + 2 reduced [2Fe-2S]-[ferredoxin] <=> CoM-S-S-CoB + 2 H2 + 2 oxidized [2Fe-2S]-[ferredoxin] (rxn53960)
- 2 CO2 + CoM + HTP + 2 reduced [2Fe-2S]-[ferredoxin] <=> 2 Formate + CoM-S-S-CoB + 2 oxidized [2Fe-2S]-[ferredoxin] (rxn53961)
- O2 + 2 H+ + MK-9(H2 + 2 reduced [2Fe-2S]-[ferredoxin] <=> H2O + omega-hydroxy-MK-9 DH-2 + 2 oxidized [2Fe-2S]-[ferredoxin] (rxn54139)
- O2 + 2 H+ + dihydrorhizobitoxine + 2 reduced [2Fe-2S]-[ferredoxin] <=> 2 H2O + rhizobitoxine + 2 oxidized [2Fe-2S]-[ferredoxin] (rxn54140)
- 3 O2 + 5 H+ + 14-alpha-methylsteroids + 6 reduced [2Fe-2S]-[ferredoxin] <=> 4 H2O + Formate + Delta-14-steroids + 6 oxidized [2Fe-2S]-[ferredoxin] (rxn54151)
- 3 O2 + 5 H+ + obtusifoliol + 6 reduced [2Fe-2S]-[ferredoxin] <=> 4 H2O + Formate + delta8,14 -Sterol + 6 oxidized [2Fe-2S]-[ferredoxin] (rxn54152)
- 3 O2 + 5 H+ + 24,25-Dihydrolanosterol + 6 reduced [2Fe-2S]-[ferredoxin] <=> 4 H2O + Formate + 4,4-dimethyl-5-alpha-cholesta-8,14-dien-3-beta-ol + 6 oxidized [2Fe-2S]-[ferredoxin] (rxn54153)
- O2 + 2 H+ + Dicamba + 2 reduced [2Fe-2S]-[ferredoxin] <=> H2O + Formaldehyde + 3,6-dichlorosalicylate + 2 oxidized [2Fe-2S]-[ferredoxin] (rxn54200)
- O2 + 2 H+ + 3-hexaprenyl-4-aminobenzoate + 2 reduced [2Fe-2S]-[ferredoxin] <=> H2O + 3-hexaprenyl-4-amino-5-hydroxybenzoate + 2 oxidized [2Fe-2S]-[ferredoxin] (rxn54459)
- O2 + 5 H+ + 3-hexaprenyl-4-amino-5-hydroxybenzoate + 4 reduced [2Fe-2S]-[ferredoxin] <=> H2O + NH3 + 3-Hexaprenyl-4,5-dihydroxybenzoate + 4 oxidized [2Fe-2S]-[ferredoxin] (rxn54460)
- 2 O2 + 4 H+ + luteothin + 4 reduced [2Fe-2S]-[ferredoxin] <=> 3 H2O + Aureothin + 4 oxidized [2Fe-2S]-[ferredoxin] (rxn54556)
- 3 O2 + 5 H+ + ent-Kaurene + 6 reduced [2Fe-2S]-[ferredoxin] <=> 4 H2O + Kaurenic acid + 6 oxidized [2Fe-2S]-[ferredoxin] (rxn55073)
- O2 + 2 H+ + ent-Kaurene + 2 reduced [2Fe-2S]-[ferredoxin] <=> H2O + ent-kaur-16-en-19-ol + 2 oxidized [2Fe-2S]-[ferredoxin] (rxn55074)
- O2 + 2 H+ + ent-kaur-16-en-19-ol + 2 reduced [2Fe-2S]-[ferredoxin] <=> 2 H2O + ent-kaur-16-en-19-al + 2 oxidized [2Fe-2S]-[ferredoxin] (rxn55075)
- O2 + H+ + ent-kaur-16-en-19-al + 2 reduced [2Fe-2S]-[ferredoxin] <=> H2O + Kaurenic acid + 2 oxidized [2Fe-2S]-[ferredoxin] (rxn55076)
- O2 + 2 H+ + Kaurenic acid + 2 reduced [2Fe-2S]-[ferredoxin] <=> H2O + (-)-Kaur-16-en-7beta-ol-19-oic acid + 2 oxidized [2Fe-2S]-[ferredoxin] (rxn55077)
- O2 + 2 H+ + (-)-Kaur-16-en-7beta-ol-19-oic acid + 2 reduced [2Fe-2S]-[ferredoxin] <=> 2 H2O + Gibberellin A12 aldehyde + 2 oxidized [2Fe-2S]-[ferredoxin] (rxn55078)
- O2 + 2 H+ + Gibberellin A12 + 2 reduced [2Fe-2S]-[ferredoxin] <=> H2O + Gibberellin A15 open lactone + 2 oxidized [2Fe-2S]-[ferredoxin] (rxn55079)
- O2 + 2 H+ + Gibberellin A15 open lactone + 2 reduced [2Fe-2S]-[ferredoxin] <=> 2 H2O + Gibberellin A24 + 2 oxidized [2Fe-2S]-[ferredoxin] (rxn55080)
- O2 + H+ + 2 julichrome Q6 + 2 reduced [2Fe-2S]-[ferredoxin] <=> 2 H2O + julichrome Q6-6 + 2 oxidized [2Fe-2S]-[ferredoxin] (rxn55335)
- O2 + 2 H+ + strcoa + 2 reduced [2Fe-2S]-[ferredoxin] <=> 2 H2O + Oleoyl-CoA + 2 oxidized [2Fe-2S]-[ferredoxin] (rxn55447)
- O2 + 2 H+ + a 1,1-dimethyl-3-phenylurea + 2 reduced [2Fe-2S]-[ferredoxin] <=> H2O + Formaldehyde + a 1-methyl-3-phenylurea + 2 oxidized [2Fe-2S]-[ferredoxin] (rxn55942)
- O2 + 2 H+ + Isoproturon + 2 reduced [2Fe-2S]-[ferredoxin] <=> H2O + Formaldehyde + 1-methyl-3-[4-(propan-2-yl)phenyl]urea + 2 oxidized [2Fe-2S]-[ferredoxin] (rxn55943)
- O2 + 2 H+ + Chlorotoluron + 2 reduced [2Fe-2S]-[ferredoxin] <=> H2O + Formaldehyde + 3-(3-chloro-4-methylphenyl)-1-methylurea + 2 oxidized [2Fe-2S]-[ferredoxin] (rxn55944)
- O2 + 2 H+ + Dosanex + 2 reduced [2Fe-2S]-[ferredoxin] <=> H2O + Formaldehyde + 3-(3-chloro-4-methoxylphenyl)-1-methylurea + 2 oxidized [2Fe-2S]-[ferredoxin] (rxn55945)
- O2 + 2 H+ + Monuron + 2 reduced [2Fe-2S]-[ferredoxin] <=> H2O + Formaldehyde + 3-(4-chlorophenyl)-1-methylurea + 2 oxidized [2Fe-2S]-[ferredoxin] (rxn55946)
- O2 + 2 H+ + Diuron + 2 reduced [2Fe-2S]-[ferredoxin] <=> H2O + Formaldehyde + 3-(3,4-dichlorophenyl)-1-methylurea + 2 oxidized [2Fe-2S]-[ferredoxin] (rxn55947)
- O2 + 2 H+ + Fluometuron + 2 reduced [2Fe-2S]-[ferredoxin] <=> H2O + Formaldehyde + 3-[3-(trifluoromethyl)phenyl]-1-methylurea + 2 oxidized [2Fe-2S]-[ferredoxin] (rxn55948)
- O2 + 2 H+ + Fenuron + 2 reduced [2Fe-2S]-[ferredoxin] <=> H2O + Formaldehyde + 1-methyl-3-phenylurea + 2 oxidized [2Fe-2S]-[ferredoxin] (rxn55949)
- 2 O2 + 4 H+ + Decanoyl-ACP + 4 reduced [2Fe-2S]-[ferredoxin] <=> 4 H2O + 4 oxidized [2Fe-2S]-[ferredoxin] + dec-9-ynoyl-[ACP] (rxn55952)
- O2 + 2 H+ + Decanoyl-ACP + 2 reduced [2Fe-2S]-[ferredoxin] <=> 2 H2O + 2 oxidized [2Fe-2S]-[ferredoxin] + dec-9-enoyl-[ACP] (rxn55955)
- O2 + 2 H+ + 2 reduced [2Fe-2S]-[ferredoxin] + dec-9-enoyl-[ACP] <=> 2 H2O + 2 oxidized [2Fe-2S]-[ferredoxin] + dec-9-ynoyl-[ACP] (rxn55956)
- O2 + 2 H+ + 1-acyl-2-(9Z,12Z-octadecadienoyl)-3-[alpha-D-galactosyl-(1->6)-beta-D-galactosyl]-sn-glycerol + 2 reduced [2Fe-2S]-[ferredoxin] <=> 2 H2O + 1-acyl-2-(9Z,12Z,15Z-octadecatrienoyl)-3-[alpha-D-galactosyl-(1->6)-beta-D-galactosyl]-sn-glycerol + 2 oxidized [2Fe-2S]-[ferredoxin] (rxn56101)
- O2 + 2 H+ + 1-(9Z,12Z-octadecadienoyl)-2-acyl-3-[alpha-D-galactosyl-(1->6)-beta-D-galactosyl]-sn-glycerol + 2 reduced [2Fe-2S]-[ferredoxin] <=> 2 H2O + 1-(9Z,12Z,15Z-octadecatrienoyl)-2-acyl-3-[alpha-D-galactosyl-(1->6)-beta-D-galactosyl]-sn-glycerol + 2 oxidized [2Fe-2S]-[ferredoxin] (rxn56102)
- O2 + 2 H+ + 1-(9Z,12Z-octadecadienoyl)-2-acyl-3-[beta-D-galactosyl]-sn-glycerol + 2 reduced [2Fe-2S]-[ferredoxin] <=> 2 H2O + 1-(9Z,12Z,15Z-octadecatrienoyl)-2-acyl-3-[beta-D-galactosyl]-sn-glycerol + 2 oxidized [2Fe-2S]-[ferredoxin] (rxn56103)
- 6 H+ [inside] + 2 reduced [2Fe-2S]-[ferredoxin] [inside] + a plastoquinone [inside] <=> 4 H+ [outside] + 2 oxidized [2Fe-2S]-[ferredoxin] [inside] + a plastoquinol [inside] (rxn56362)
- NAD [inside] + 3 H+ [inside] + 2 reduced [2Fe-2S]-[ferredoxin] [inside] <=> NADH [inside] + 2 H+ [outside] + 2 oxidized [2Fe-2S]-[ferredoxin] [inside] (rxn56565)